Organism: Saccharomyces cerevisiae S288C
Source: YHTP2008, clusters from affinity purification and mass spectrometry

Subunits:
- AAH1
- YBR280C

Complex: High-throughput cluster 334